Target: SERPINA5
Organism: Homo sapiens
Identifier: P05154
Protein name: Plasma serine protease inhibitor

Regulation collected from pathway and interaction resources:
KLK2 (Kallikrein-2) acts on SERPINA5 [HPRD, HPRD-phos, SPIKE; PMID 10209959, 9368023, 16189514]
THBD (Thrombomodulin) activates SERPINA5 [HPRD, Wang; PMID 12878585]
AR (Androgen receptor) regulates transcription of SERPINA5 [HTRIdb; PMID 20610535]
CTNNB1 (Catenin beta-1) induces transcription of SERPINA5 [TFactS; PMID 12782598]
Small molecules without a cited paper, each acts on SERPINA5: 60750 [CancerDrugsDB]
Cleavage at Arg373 by KLK2 [HPRD; PMID 10209959]
Binding partners, no direction known: COPS6 [HPRD, SPIKE; PMID 16169070]; FGB [HINT, HPRD; PMID 8148485, 8384496]; FGG [HPRD, SPIKE; PMID 8384496, 16189514]; KLK1 [HPRD, SPIKE; PMID 9368023, 16189514]; KLKB1 [HINT, HPRD; PMID 11864713, 2551064]; SERPINA5 [HINT, HPRD; PMID 12575940, 17337440, 18974053]

Intercellular roles and location: ecm, ecm regulator, extracellular, intracellular, secreted